RHEA:11800: NAD(+) diphosphatase

Enzyme classification: EC 3.6.1.22, NAD(+) diphosphatase
Equation: NAD(+) + H2O = beta-nicotinamide D-ribonucleotide + AMP + 2 H(+)
Left side:
- NAD(+) [NAD(1−)]: CHEBI:57540; formula C21H26N7O14P2, charge -1; SMILES NC(=O)c1ccc[n+]([C@@H]2O[C@H](COP(=O)([O-])OP(=O)([O-])OC[C@H]3O[C@@H](n4cnc5c(N)ncnc54)[C@H](O)[C@@H]3O)[C@@H](O)[C@H]2O)c1
- H2O [water]: CHEBI:15377; formula H2O, charge 0; SMILES O
Right side:
- beta-nicotinamide D-ribonucleotide [NMN−]: CHEBI:14649; formula C11H14N2O8P, charge -1; SMILES NC(=O)c1ccc[n+]([C@@H]2O[C@H](COP(=O)([O-])[O-])[C@@H](O)[C@H]2O)c1
- AMP [adenosine 5'-monophosphate(2−)]: CHEBI:456215; formula C10H12N5O7P, charge -2; SMILES Nc1ncnc2c1ncn2[C@@H]1O[C@H](COP(=O)([O-])[O-])[C@@H](O)[C@H]1O
- 2 x H(+) [hydron]: CHEBI:15378; formula H, charge 1; SMILES [H+]
Reaction SMILES (left to right): NC(=O)C1=CC=C[N+]([C@@H]2O[C@H](COP(=O)([O-])OP(=O)([O-])OC[C@H]3O[C@@H](N4C=NC5=C4N=CN=C5N)[C@H](O)[C@@H]3O)[C@@H](O)[C@H]2O)=C1.[H]O[H]>>NC(=O)C1=C[N+]([C@@H]2O[C@H](COP(=O)([O-])[O-])[C@@H](O)[C@H]2O)=CC=C1.NC1=NC=NC2=C1N=CN2[C@@H]1O[C@H](COP(=O)([O-])[O-])[C@@H](O)[C@H]1O.[H+].[H+]
Status: approved, chemically balanced.
Gene Ontology function: GO:0000210 NAD+ diphosphatase activity
Cross-references: EcoCyc NADPYROPHOSPHAT-RXN; MetaCyc NADPYROPHOSPHAT-RXN; KEGG R00103

Enzymes curated in Swiss-Prot (120 proteins, 110 organisms):
- Arabidopsis thaliana (Mouse-ear cress): NUDT10, Nudix hydrolase 10 (Q6NPD7); NUDT19, Nudix hydrolase 19, chloroplastic (Q94A82; experimental; PMID:18815383); NUDT2, Nudix hydrolase 2 (Q94B74; experimental; PMID:15878881); NUDT1, Nudix hydrolase 1 (Q9CA40; experimental; PMID:17804481); NUDT4, Nudix hydrolase 4 (Q9LE73); NUDT6, Nudix hydrolase 6 (Q9SJC4; curator inference; PMID:15878881); NUDT7, Nudix hydrolase 7 (Q9SU14)
- Caenorhabditis elegans: ndx-9, NAD-capped RNA hydrolase ndx-9 (Q19427; experimental; PMID:10873676)
- Escherichia coli (strain K12): nudC, NAD-capped RNA hydrolase NudC (P32664; experimental; PMID:25533955, PMID:7829480)
- Homo sapiens (Human): NUDT13, NAD(P)H pyrophosphatase NUDT13, mitochondrial (Q86X67; physiological direction left-to-right; by similarity); NUDT12, NAD-capped RNA hydrolase NUDT12 (Q9BQG2; physiological direction left-to-right; experimental; PMID:12790796); ENPP5, Ectonucleotide pyrophosphatase/phosphodiesterase family member 5 (Q9UJA9; physiological direction left-to-right; by similarity)
- Mus musculus (Mouse): Nudt13, NAD(P)H pyrophosphatase NUDT13, mitochondrial (Q8JZU0; physiological direction left-to-right; experimental; PMID:31101919); Nudt12, NAD-capped RNA hydrolase NUDT12 (Q9DCN1; physiological direction left-to-right; experimental; PMID:31101919); Enpp5, Ectonucleotide pyrophosphatase/phosphodiesterase family member 5 (Q9EQG7; physiological direction left-to-right; experimental; PMID:28898552)
- Saccharomyces cerevisiae (strain ATCC 204508 / S288c) (Baker's yeast): NPY1, NAD-capped RNA hydrolase NPY1 (P53164; experimental; PMID:11361135)
- Triticum aestivum (Wheat): NPP, Nucleotide pyrophosphatase/phosphodiesterase 1 (D9YT79; physiological direction left-to-right; experimental)
- Actinobacillus succinogenes (strain ATCC 55618 / DSM 22257 / CCUG 43843 / 130Z): nudC, NAD-capped RNA hydrolase NudC (A6VQT1; by sequence model)
- Bos taurus (Bovine): NUDT12, NAD-capped RNA hydrolase NUDT12 (Q29RH3; physiological direction left-to-right; by similarity)
- Chromobacterium violaceum (strain ATCC 12472 / DSM 30191 / JCM 1249 / CCUG 213 / NBRC 12614 / NCIMB 9131 / NCTC 9757 / MK): nudC, NAD-capped RNA hydrolase NudC (Q7NTZ8; by sequence model)
- Citrobacter koseri (strain ATCC BAA-895 / CDC 4225-83 / SGSC4696): nudC, NAD-capped RNA hydrolase NudC (A8AKS7; by sequence model)
- Cronobacter sakazakii (strain ATCC BAA-894) (Enterobacter sakazakii): nudC, NAD-capped RNA hydrolase NudC (A7MJ81; by sequence model)
- Deinococcus radiodurans (strain ATCC 13939 / DSM 20539 / JCM 16871 / CCUG 27074 / LMG 4051 / NBRC 15346 / NCIMB 9279 / VKM B-1422 / R1): nudC, NAD-capped RNA hydrolase NudC (Q9RV62; by sequence model)
- Edwardsiella ictaluri (strain 93-146): nudC, NAD-capped RNA hydrolase NudC (C5BHE7; by sequence model)
- Enterobacter sp. (strain 638): nudC, NAD-capped RNA hydrolase NudC (A4W5B9; by sequence model)
- Erwinia tasmaniensis (strain DSM 17950 / CFBP 7177 / CIP 109463 / NCPPB 4357 / Et1/99): nudC, NAD-capped RNA hydrolase NudC (B2VG76; by sequence model)
- Escherichia coli (strain 55989 / EAEC): nudC, NAD-capped RNA hydrolase NudC (B7LA85; by sequence model)
- Escherichia coli (strain ATCC 8739 / DSM 1576 / NBRC 3972 / NCIMB 8545 / WDCM 00012 / Crooks): nudC, NAD-capped RNA hydrolase NudC (B1IUQ1; by sequence model)
- Escherichia coli (strain K12 / DH10B): nudC, NAD-capped RNA hydrolase NudC (B1XBZ9; by sequence model)
- Escherichia coli (strain K12 / MC4100 / BW2952): nudC, NAD-capped RNA hydrolase NudC (C5A0T7; by sequence model)
- Escherichia coli (strain SE11): nudC, NAD-capped RNA hydrolase NudC (B6I5K7; by sequence model)
- Escherichia coli (strain SMS-3-5 / SECEC): nudC, NAD-capped RNA hydrolase NudC (B1LNU8; by sequence model)
- Escherichia coli (strain UTI89 / UPEC): nudC, NAD-capped RNA hydrolase NudC (Q1R5W2; by sequence model)
- Escherichia coli O127:H6 (strain E2348/69 / EPEC): nudC, NAD-capped RNA hydrolase NudC (B7UPF1; by sequence model)
- Escherichia coli O139:H28 (strain E24377A / ETEC): nudC, NAD-capped RNA hydrolase NudC (A7ZUL1; by sequence model)
- Escherichia coli O157:H7: nudC, NAD-capped RNA hydrolase NudC (Q8X6X7; by sequence model)
- Escherichia coli O157:H7 (strain EC4115 / EHEC): nudC, NAD-capped RNA hydrolase NudC (B5Z092; by sequence model)
- Escherichia coli O17:K52:H18 (strain UMN026 / ExPEC): nudC, NAD-capped RNA hydrolase NudC (B7NFT7; by sequence model)
- Escherichia coli O1:K1 / APEC: nudC, NAD-capped RNA hydrolase NudC (A1AIG7; by sequence model)
- Escherichia coli O45:K1 (strain S88 / ExPEC): nudC, NAD-capped RNA hydrolase NudC (B7MIY2; by sequence model)
- Escherichia coli O6:H1 (strain CFT073 / ATCC 700928 / UPEC): nudC, NAD-capped RNA hydrolase NudC (Q8FB75; by sequence model)
- Escherichia coli O6:K15:H31 (strain 536 / UPEC): nudC, NAD-capped RNA hydrolase NudC (Q0TA69; by sequence model)
- Escherichia coli O7:K1 (strain IAI39 / ExPEC): nudC, NAD-capped RNA hydrolase NudC (B7NRS9; by sequence model)
- Escherichia coli O8 (strain IAI1): nudC, NAD-capped RNA hydrolase NudC (B7M7Q5; by sequence model)
- Escherichia coli O81 (strain ED1a): nudC, NAD-capped RNA hydrolase NudC (B7N2J8; by sequence model)
- Escherichia coli O9:H4 (strain HS): nudC, NAD-capped RNA hydrolase NudC (A8A796; by sequence model)
- Escherichia fergusonii (strain ATCC 35469 / DSM 13698 / CCUG 18766 / IAM 14443 / JCM 21226 / LMG 7866 / NBRC 102419 / NCTC 12128 / CDC 0568-73): nudC, NAD-capped RNA hydrolase NudC (B7LUK6; by sequence model)
- Haemophilus influenzae (strain 86-028NP): nudC, NAD-capped RNA hydrolase NudC (Q4QNB3; by sequence model)
- Haemophilus influenzae (strain ATCC 51907 / DSM 11121 / KW20 / Rd): nudC, NAD-capped RNA hydrolase NudC (P44710; by sequence model)
- Haemophilus influenzae (strain PittEE): nudC, NAD-capped RNA hydrolase NudC (A5UA57; by sequence model)
- Haemophilus influenzae (strain PittGG): nudC, NAD-capped RNA hydrolase NudC (A5UGU3; by sequence model)
- Klebsiella pneumoniae subsp. pneumoniae (strain ATCC 700721 / MGH 78578): nudC, NAD-capped RNA hydrolase NudC (A6TGQ3; by sequence model)
- Klebsiella variicola (strain 342) (Klebsiella pneumoniae): nudC, NAD-capped RNA hydrolase NudC (B5XYE2; by sequence model)
- Macaca fascicularis (Crab-eating macaque) (Cynomolgus monkey): NUDT12, NAD-capped RNA hydrolase NUDT12 (Q4R7L8; physiological direction left-to-right; by similarity)
- Mannheimia succiniciproducens (strain KCTC 0769BP / MBEL55E): nudC, NAD-capped RNA hydrolase NudC (Q65W71; by sequence model)
- Mycobacterium bovis (strain ATCC BAA-935 / AF2122/97): nudC, NAD-capped RNA hydrolase NudC (Q7TX14; by sequence model)
- Mycobacterium bovis (strain BCG / Pasteur 1173P2): nudC, NAD-capped RNA hydrolase NudC (A1KNJ7; by sequence model)
- Mycobacterium bovis (strain BCG / Tokyo 172 / ATCC 35737 / TMC 1019): nudC, NAD-capped RNA hydrolase NudC (C1AGW8; by sequence model)
- Mycobacterium tuberculosis (strain ATCC 25177 / H37Ra): nudC, NAD-capped RNA hydrolase NudC (A5U7L9; by sequence model)
- Mycobacterium tuberculosis (strain ATCC 25618 / H37Rv): nudC, NAD-capped RNA hydrolase NudC (P9WIX5; by sequence model)
- Mycobacterium tuberculosis (strain CDC 1551 / Oshkosh): nudC, NAD-capped RNA hydrolase NudC (P9WIX4; by sequence model)
- Pasteurella multocida (strain Pm70): nudC, NAD-capped RNA hydrolase NudC (P57965; by sequence model)
- Pectobacterium atrosepticum (strain SCRI 1043 / ATCC BAA-672) (Erwinia carotovora subsp. atroseptica): nudC, NAD-capped RNA hydrolase NudC (Q6DAL8; by sequence model)
- Pectobacterium carotovorum subsp. carotovorum (strain PC1): nudC, NAD-capped RNA hydrolase NudC (C6DHS8; by sequence model)
- Photobacterium profundum (strain SS9): nudC, NAD-capped RNA hydrolase NudC (Q6LLW5; by sequence model)
- Photorhabdus laumondii subsp. laumondii (strain DSM 15139 / CIP 105565 / TT01) (Photorhabdus luminescens subsp. laumondii): nudC, NAD-capped RNA hydrolase NudC (Q7N961; by sequence model)
- Pongo abelii (Sumatran orangutan) (Pongo pygmaeus abelii): NUDT12, NAD-capped RNA hydrolase NUDT12 (Q5RD76; physiological direction left-to-right; by similarity)
- Pseudomonas aeruginosa (strain ATCC 15692 / DSM 22644 / CIP 104116 / JCM 14847 / LMG 12228 / 1C / PRS 101 / PAO1): nudC, NAD-capped RNA hydrolase NudC (O86062; by sequence model)
- Pseudomonas aeruginosa (strain LESB58): nudC, NAD-capped RNA hydrolase NudC (B7VB54; by sequence model)
- Pseudomonas aeruginosa (strain UCBPP-PA14): nudC, NAD-capped RNA hydrolase NudC (Q02KW6; by sequence model)
- Pseudomonas entomophila (strain DSM 28517 / CCUG 61470 / CECT 7985 / L48): nudC, NAD-capped RNA hydrolase NudC (Q1IBF8; by sequence model)
- Pseudomonas fluorescens (strain ATCC BAA-477 / NRRL B-23932 / Pf-5): nudC, NAD-capped RNA hydrolase NudC (Q4KBL2; by sequence model)
- Pseudomonas fluorescens (strain Pf0-1): nudC, NAD-capped RNA hydrolase NudC (Q3KC83; by sequence model)
- Pseudomonas paraeruginosa (strain DSM 24068 / PA7) (Pseudomonas aeruginosa (strain PA7)): nudC, NAD-capped RNA hydrolase NudC (A6V6Z8; by sequence model)
- Pseudomonas putida (strain ATCC 47054 / DSM 6125 / CFBP 8728 / NCIMB 11950 / KT2440): nudC, NAD-capped RNA hydrolase NudC (Q88FQ8; by sequence model)
- Pseudomonas putida (strain ATCC 700007 / DSM 6899 / JCM 31910 / BCRC 17059 / LMG 24140 / F1): nudC, NAD-capped RNA hydrolase NudC (A5W1F2; by sequence model)
- Pseudomonas putida (strain GB-1): nudC, NAD-capped RNA hydrolase NudC (B0KMR5; by sequence model)
- Pseudomonas putida (strain W619): nudC, NAD-capped RNA hydrolase NudC (B1J6H6; by sequence model)
- Pseudomonas savastanoi pv. phaseolicola (strain 1448A / Race 6) (Pseudomonas syringae pv. phaseolicola (strain 1448A / Race 6)): nudC, NAD-capped RNA hydrolase NudC (Q48IH8; by sequence model)
- Pseudomonas syringae pv. syringae (strain B728a): nudC, NAD-capped RNA hydrolase NudC (Q4ZTN0; by sequence model)
- Pseudomonas syringae pv. tomato (strain ATCC BAA-871 / DC3000): nudC, NAD-capped RNA hydrolase NudC (Q882A9; by sequence model)
- Rattus norvegicus (Rat): Enpp5, Ectonucleotide pyrophosphatase/phosphodiesterase family member 5 (P84039; physiological direction left-to-right; by similarity)
- Salmonella agona (strain SL483): nudC, NAD-capped RNA hydrolase NudC (B5F1H9; by sequence model)
- Salmonella choleraesuis (strain SC-B67): nudC, NAD-capped RNA hydrolase NudC (Q57H59; by sequence model)
- Salmonella dublin (strain CT_02021853): nudC, NAD-capped RNA hydrolase NudC (B5FQL1; by sequence model)
- Salmonella enteritidis PT4 (strain P125109): nudC, NAD-capped RNA hydrolase NudC (B5QYF1; by sequence model)
- Salmonella gallinarum (strain 287/91 / NCTC 13346): nudC, NAD-capped RNA hydrolase NudC (B5RFI8; by sequence model)
- Salmonella heidelberg (strain SL476): nudC, NAD-capped RNA hydrolase NudC (B4TCT5; by sequence model)
- Salmonella newport (strain SL254): nudC, NAD-capped RNA hydrolase NudC (B4T0Z8; by sequence model)
- Salmonella paratyphi A (strain AKU_12601): nudC, NAD-capped RNA hydrolase NudC (B5BJR5; by sequence model)
- Salmonella paratyphi A (strain ATCC 9150 / SARB42): nudC, NAD-capped RNA hydrolase NudC (Q5PKA4; by sequence model)
- Salmonella paratyphi B (strain ATCC BAA-1250 / SPB7): nudC, NAD-capped RNA hydrolase NudC (A9N0K8; by sequence model)
- Salmonella paratyphi C (strain RKS4594): nudC, NAD-capped RNA hydrolase NudC (C0Q2S8; by sequence model)
- Salmonella schwarzengrund (strain CVM19633): nudC, NAD-capped RNA hydrolase NudC (B4TQK6; by sequence model)
- Salmonella typhi: nudC, NAD-capped RNA hydrolase NudC (Q8Z328; by sequence model)
- Salmonella typhimurium (strain LT2 / SGSC1412 / ATCC 700720): nudC, NAD-capped RNA hydrolase NudC (Q9L9I5; by sequence model)
- Schizosaccharomyces pombe (strain 972 / ATCC 24843) (Fission yeast): SPBC1778.03c, NAD-capped RNA hydrolase (Q9Y7J0; by similarity)
- Shigella boydii serotype 18 (strain CDC 3083-94 / BS512): nudC, NAD-capped RNA hydrolase NudC (B2TWI3; by sequence model)
- Shigella boydii serotype 4 (strain Sb227): nudC, NAD-capped RNA hydrolase NudC (Q31U01; by sequence model)
- Shigella dysenteriae serotype 1 (strain Sd197): nudC, NAD-capped RNA hydrolase NudC (Q32AG9; by sequence model)
- Shigella flexneri: nudC, NAD-capped RNA hydrolase NudC (Q83IS3; by sequence model)
- Shigella flexneri serotype 5b (strain 8401): nudC, NAD-capped RNA hydrolase NudC (Q0SY04; by sequence model)
- Shigella sonnei (strain Ss046): nudC, NAD-capped RNA hydrolase NudC (Q3YUY8; by sequence model)
- Stutzerimonas stutzeri (strain A1501) (Pseudomonas stutzeri): nudC, NAD-capped RNA hydrolase NudC (A4VLQ5; by sequence model)
- Vibrio atlanticus (strain LGP32) (Vibrio splendidus (strain Mel32)): nudC, NAD-capped RNA hydrolase NudC (B7VM66; by sequence model)
- Vibrio cholerae serotype O1 (strain ATCC 39315 / El Tor Inaba N16961): nudC, NAD-capped RNA hydrolase NudC (Q9KV27; by sequence model)
- Vibrio cholerae serotype O1 (strain ATCC 39541 / Classical Ogawa 395 / O395): nudC, NAD-capped RNA hydrolase NudC (A5F3M9; by sequence model)
- Vibrio cholerae serotype O1 (strain M66-2): nudC, NAD-capped RNA hydrolase NudC (C3LR63; by sequence model)
- Vibrio parahaemolyticus serotype O3:K6 (strain RIMD 2210633): nudC, NAD-capped RNA hydrolase NudC (Q87KQ7; by sequence model)
- Vibrio vulnificus (strain CMCP6): nudC, NAD-capped RNA hydrolase NudC (Q8DD17; by sequence model)
- Yersinia enterocolitica serotype O:8 / biotype 1B (strain NCTC 13174 / 8081): nudC, NAD-capped RNA hydrolase NudC (A1JIJ0; by sequence model)
- Yersinia pestis: nudC, NAD-capped RNA hydrolase NudC (Q8ZAQ5; by sequence model)
- Yersinia pestis (strain Pestoides F): nudC, NAD-capped RNA hydrolase NudC (A4TS22; by sequence model)
- Yersinia pestis bv. Antiqua (strain Angola): nudC, NAD-capped RNA hydrolase NudC (A9R8D3; by sequence model)
- Yersinia pestis bv. Antiqua (strain Antiqua): nudC, NAD-capped RNA hydrolase NudC (Q1C1V1; by sequence model)
- Yersinia pestis bv. Antiqua (strain Nepal516): nudC, NAD-capped RNA hydrolase NudC (Q1CN68; by sequence model)
- Yersinia pseudotuberculosis serotype I (strain IP32953): nudC, NAD-capped RNA hydrolase NudC (Q66FP3; by sequence model)
- Yersinia pseudotuberculosis serotype IB (strain PB1/+): nudC, NAD-capped RNA hydrolase NudC (B2K122; by sequence model)
- Yersinia pseudotuberculosis serotype O:1b (strain IP 31758): nudC, NAD-capped RNA hydrolase NudC (A7FNH4; by sequence model)
- Yersinia pseudotuberculosis serotype O:3 (strain YPIII): nudC, NAD-capped RNA hydrolase NudC (B1JJK8; by sequence model)

Literature: PMID:4381708, PMID:10873676, PMID:13428775, PMID:13549486, PMID:7829480, PMID:4405504, PMID:16328543, PMID:5862212
